EC 2.3.1.272: 2-acetylphloroglucinol acetyltransferase

Other names: MAPG ATase
Class: Transferases (EC 2.-.-.-) > Acyltransferases (EC 2.3.-.-) > Transferring groups other than amino-acyl groups (EC 2.3.1.-)
Reaction catalysed:
- 2 2-acetylphloroglucinol = 2,4-diacetylphloroglucinol + 1,3,5-trihydroxybenzene + H(+)
Rhea reactions: 2 2-acetylphloroglucinol = 2,4-diacetylphloroglucinol + 1,3,5-trihydroxybenzene + H(+) (RHEA:48236)
Comments:
- The enzyme from the bacterium Pseudomonas sp. YGJ3 is composed of three subunits named PhlA, PhlB and PhlC.
- Production of 2,4-diacetylphloroglucinol, which has antibiotic activity, is strongly inhibited by chloride ions.
